Automatic matches of the figure's words to Homo sapiens gene names (unchecked): ARHGEF12, NOS3, ENO4, MTG1, SGCB, GUCY1A2, GUCY1A1, GUCY1B1, GUCY1B2, PRKG1, NOS1, NOS2

Caption: Overview of NO and nitrite-mediated signaling pathways in the vasculature. Dashed arrows depict multistep signaling processes. (1) eNOS generates NO in the endothelium using l-arginine (l-Arg) and O2. (2) NO freely diffuses through cellular membranes into neighboring smooth muscle cells and binds sGC. (3) Activation of sGC results in the conversion of GTP to the second messenger cGMP. (4) cGMP binds to and activates PKG-1 in vascular smooth muscle cells, and PKG-1 subsequently phosphorylates downstream targets to regulate physiological processes, such as smooth muscle relaxation (i.e., vasorelaxation). (5) Inorganic nitrite acts as a stable NO reservoir. At low O2 tensions in the vasculature or under conditions of pathophysiological hypoxia, ferrous deoxyHb reduces nitrite to generate an equivalent of NO and ferric (met)Hb.,,, Multiple hemoprotein-facilitated reactions regulate NO signaling and prevent overstimulation.,,, (6) The multicopper-containing enzyme ceruloplasmin, found in the plasma, readily oxidizes NO to nitrite, while (7) oxyHb (and other O2-bound hemoproteins) rapidly oxidize NO to nitrate in a process called NO dioxygenation. (8) Nitrate can be carried throughout the plasma and concentrated in the salivary glands, where nitrate is secreted and metabolized by commensurate bacteria back to nitrite., Taken together, these processes (5–8) are collectively part of the nitrate–nitrite–NO pathway, a complementary, O2-independent route to NO. (9) eNOS is also found in RBCs and platelets, which contribute to regulation of the vascular tone.– (10) NO, derived from eNOS and/or nitrite reduction, inhibits platelet activation via the canonical sGC pathway.– (11) Nitrite may increase H2O2 levels by directly inhibiting catalase or reacting with hemoproteins under O2-replete conditions to generate H2O2.– (12) Some evidence suggests that nitrite may therefore also regulate the vascular tone in a NO–sGC–cGMP-independent fashion in mesenteric resistance vessels by facilitating oxidative activation of PKG-1. More details regarding each of these pathways can be found in the main body of the text.
Paper: Endogenous Hemoprotein-Dependent Signaling Pathways of Nitric Oxide and Nitrite. Matthew R. Dent, et al. Inorg Chem. ;60(21):15918-15940. PMC9167621, F4
Pathway figure: Endogenous Hemoprotein-Dependent Signaling Pathways of Nitric Oxide and Nitrite
